6-dehydro-D-glucose (cpd39788) in ModelSEED biochemistry

formula C6H10O6, charge 0; SMILES O=C[C@H]1OC(O)[C@H](O)[C@@H](O)[C@@H]1O; InChIKey LABWFKZNXLWHGQ-GASJEMHNSA-N

Synonyms: 6-dehydro-D-glucopyranose; 6-oxo-D-quinovose; 6-oxo-Glc; 6-oxo-glucose

MetaCyc CPD-25443; ChEBI 190013

Formed in:
- O2 + FMNH2 + sulfoquinovose => H2O + FMN + Sulfite + 6-dehydro-D-glucose (rxn56992)
- NADP + D-Glucose <=> NADPH + H+ + 6-dehydro-D-glucose (rxn56993)
- O2 + FADH2 + sulfoquinovose => H2O + FAD + Sulfite + 6-dehydro-D-glucose (rxn59915)